Regulon: mlc regulon
Organism: Escherichia coli K-12 MG1655
Source: CoryneRegNet 7
Regulator gene: b1594, DNA-binding transcriptional repressor Mlc

Repressed targets (10):
- malT (b3418), DNA-binding transcriptional activator MalT: site ATTAATTACGAAGCGCAAAAAAA, experimental (RegulonDB)
Operon starting at b2415
  - ptsI (b2416), PTS enzyme I: experimental (RegulonDB)
  - ptsH (b2415), phosphocarrier protein HPr: site ATTATTTTGATGCGCGAAATTAA, experimental (RegulonDB)
  - crr (b2417), Enzyme IIA(Glc): experimental (RegulonDB)
Operon starting at b1817
  - manY (b1818), mannose-specific PTS enzyme IIC component: experimental (RegulonDB)
  - manX (b1817), mannose-specific PTS enzyme IIAB component: site ATATTTTACCTTTCGAAATTTCT and TTTTTTCGATATCTAAAATAAAT, experimental (RegulonDB)
  - manZ (b1819), mannose-specific PTS enzyme IID component: experimental (RegulonDB)
Operon starting at b1594
  - ynfK (b1593), dethiobiotin synthetase BidA: experimental (RegulonDB)
  - mlc (b1594), DNA-binding transcriptional repressor Mlc: site ATATTTTCGCGCTCCGAAATAAT, experimental (RegulonDB)
- ptsG (b1101), glucose-specific PTS enzyme IIBC component: site TTTTTTTAAAGCTCGTAATTAAT and TTATTTTACTCTGTGTAATAAAT, experimental (RegulonDB)
